Pathway figure: Ser Biosynthesis Pathways in Plants.Ser can be synthesized by two major pathways: the PS pathway and the photorespiration pathway
Paper: Arabidopsis Phosphoglycerate Dehydrogenase1 of the Phosphoserine Pathway Is Essential for Development and Required for Ammonium Assimilation and Tryptophan Biosynthesis. Ruben Maximilian Benstein, et al. Plant Cell. 2013 Dec;25(12):5011-5029. PMC3904002, Figure 1
Candidate Homo sapiens genes, from OCR of the figure and alias matching: PSPH, TYRP1, PHGDH, C1QC, C1S, C1QB, SHMT1, C1QA, C1R

Caption: Ser Biosynthesis Pathways in Plants.Ser can be synthesized by two major pathways: the PS pathway and the photorespiration pathway. The PS pathway starts with the oxidation of 3-PGA catalyzed by PGDH, yielding 3-PHP and reduced NADH. Phosphoserine (PSer) is synthesized by the transfer of an amino group from Glu to 3-PHP by PSAT. Finally, PS is dephosphorylated to Ser by PSP. Photorespiratory Ser biosynthesis starts with the synthesis of 2-PG by the oxygenase activity of ribulose-1,5-bisphosphate carboxylase/oxygenase. 2-PG is converted to Gly by several enzymatic reactions occurring in chloroplasts and peroxisomes. In mitochondria, Ser is synthesized from two molecules of Gly catalyzed by the GDC and SHMT. GDC catalyzes the decarboxylation of Gly by releasing CO2 and NH3, yielding one molecule of 5,10-CH2-THF. Finally, Ser is synthesized by the transfer of the methyl group of 5,10-CH2-THF to an additional molecule of Gly, catalyzed by the SHMT enzyme.
